Somatotropin/prolactin
Organism: Homo sapiens
Source: UniProt family, family

Members (6):
1. CSH1, CSH2, CSHL1, GH1, GH2, PRL